# Atypical cadherin interaction, CDH23
KEGG network element N02007, Homo sapiens
Type: Reference

## Definition
PCDH15 == CDH23 -> (USH1C,USH1G) -> (MYO7A,MYO1C)

## Steps
1) PCDH15 forms a complex with CDH23.
2) CDH23 activates (USH1C,USH1G).
3) (USH1C,USH1G) activates (MYO7A,MYO1C).

## Genes
- PCDH15; protocadherin related 15 (GeneID 65217)
- CDH23; cadherin related 23 (GeneID 64072)
- USH1C; USH1 protein network component harmonin (GeneID 10083)
- USH1G; USH1 protein network component sans (GeneID 124590)
- MYO7A; myosin VIIA (GeneID 4647)
- MYO1C; myosin IC (GeneID 4641)

## Network maps
- Cadherin signaling (nt06549)

## Pathways
- Cadherin signaling (hsa04519)

## References
- Caberlotto E et al. Coupling of the mechanotransduction machinery and F-actin polymerization in the cochlear hair bundles. Bioarchitecture 1:169-174 (2011) doi:10.4161/bioa.1.4.17532
- Vanniya S P et al. The tip link protein Cadherin-23: From Hearing Loss to Cancer. Pharmacol Res 130:25-35 (2018) doi:10.1016/j.phrs.2018.01.026
